A compound

## Properties
* Formula: C21H39N5O8(R1)(R2)

## Reactions
* Acetyl-CoA + Gentamicin C <=> CoA + this compound (R03767, EC 2.3.1.60, 2.3.1.81)

Name of this compound: N3-Acetylgentamicin C
KEGG compound C03297
Also called: 3-N-Acetylgentamicin C; N3'-Acetylgentamicin C

## Comment
* Generic compound in reaction hierarchy

## Cross-references
* PubChem: 6153
